Organism: Shewanella piezotolerans (strain WP3 / JCM 13877)

Sub-pathway: GMP from XMP (L-Gln route)
Step 1 of 1: GMP synthase [glutamine-hydrolyzing], gene guaA (swp_1464), UniProt B8CKS4, EC 6.3.5.2
  XMP + L-glutamine + ATP + H2O = GMP + L-glutamate + AMP + diphosphate + 2 H(+) [RHEA:11680]
  Function: Catalyzes the synthesis of GMP from XMP.
  Evidence for the pathway: by sequence model

Pathway: GMP biosynthesis (purine metabolism) in Shewanella piezotolerans (strain WP3 / JCM 13877).
